Child feces exposure pathway
Identifying Potential Sources of Exposure Along the Child Feces Management Pathway: A Cross-Sectional Study Among Urban Slums in Odisha, India. Fiona Majorin, et al. Am J Trop Med Hyg. 2017 Sep 7;97(3):861-869. PMC5590566, F1

Child feces exposure pathway. 1—if child defecated on ground (N = 151 preambulatory and 364 ambulatory children), that is, on ground in latrine cubicle, on the roadside, on the path near the house, in the household, in the household compound, in a field, by the river, in the bathroom floor. 2—if child defecated elsewhere than latrine, potty, diaper, nappy, bed, drain and if the feces were not left in the open (i.e., not disposed of) and the child defecated directly on the ground (N = 94 preambulatory and 262 ambulatory children). 3—estimated using demonstration data for youngest child (total = 211 preambulatory [four missing] and 483 ambulatory children [three missing]), when the child was reported to defecate on the ground directly of the latrine cubicle, path near the house, in the household, in the household compound, bathroom (N = 86 preambulatory and 210 ambulatory). 4—does the caregiver wash the bottom of the child after defecation, using data on whether youngest child was ambulatory or not (only one response per household) (N = 211 preambulatory and 483 ambulatory children). For three ambulatory children, the caregiver said the child cleans his/her bottom by themselves so there are no data on those children. 5—based on caregivers not washing hands (only two preambulatory), not having a specific place to wash their hands or there being a handwashing facility but with no water and soap, if caregivers demonstrated/reported disposing of their children’s feces (i.e., the question was asked if the feces were not left in the open, or children did not directly defecate in the latrine) (N = 211 preambulatory and 324 ambulatory but data are missing for two preambulatory and two ambulatory children). 6—1/ 11 safely disposed feces of preambulatory feces end up in unimproved latrines, 101/ 206 safely disposed feces of ambulatory children end up in unimproved latrines. 7—if child defecated elsewhere than latrine (N = 458). This figure appears in color at www.ajtmh.org.
